MNXR157750: TRANS-RXNBWI-115575.ce.maizeexp.ALPHA-GLUCOSE_ALPHA-GLUCOSE

Reaction: PMF [side 1] + alpha-D-glucose [side 1] = PMF [side 2] + alpha-D-glucose [side 2]
Mass and charge balanced. Transport between compartments.
Compounds:
- PMF (MNXM01; mnx:PMF), H, charge 1, SMILES [H+]
- alpha-D-glucose (MNXM1105027; chebi:17925), C6H12O6, charge 0, SMILES OC[C@H]1O[C@H](O)[C@H](O)[C@@H](O)[C@@H]1O

The same reaction in each source database:
- BiGG GLCAt2: H+ [cytosol] + Alpha D-glucose [cytosol] = H+ [extracellular] + Alpha D-glucose [extracellular]
- ModelSEED rxn29541 (TRANS-RXNBWI-115575.ce.maizeexp.ALPHA-GLUCOSE_ALPHA-GLUCOSE): H+ [outside] + alpha-D-Glucose [outside] = H+ [inside] + alpha-D-Glucose [inside]
